Pathway figure: Notch signaling pathway
Paper: The Notch signaling pathway as a mediator of tumor survival. Kathleen M. Capaccione, et al. Carcinogenesis. 2013 Jul;34(7):1420-1430. PMC3697894, F1
Possible Homo sapiens genes, matched automatically to the figure's text: PSENEN, DLL1, DLL4, DLL3, EGF

Caption: Diagram of the Notch signaling pathway. A mammalian signaling cell expresses one of the five Notch ligands. Engagement of this ligand with one of the four Notch family receptors causes cleavage of the receptor at the S2 cleavage site by TACE. The remaining Notch receptor undergoes further cleavage at the S3 site by the gamma secretase complex, freeing the Notch ICD. The Notch ICD translocates to the nucleus where it binds to the RPB-Jκ protein complex and converts the complex from a repressor to an activator of Notch target gene transcription. Inset is a schematic of the Notch protein. The EGF repeats are responsible for engaging the ligand; LNR is a negative regulator of Notch protein activity; the RAM domain enhances interaction between Notch ICD and RPB-Jκ; Ankyrin repeats mediate interaction with the RPB-Jκ; PEST domain is rich in proline, glutamate, serine and threonine residues and is involved in degradation of the Notch ICD. DLL, delta-like ligand; PSENEN, Presenilin enhancer-2; APH-1, Anterior Pharynx-defective-1; DSL, Delta-Serrate-Lag2; NLS, nuclear localization signal; TACE, tumor necrosis factor-α-converting enzyme; NEXT, Notch extracellular truncation; NICD, Notch intracellular domain; RPB-Jκ, recombination binding protein J-kappa; RAM, RAM23 domain; PEST, proline (P), glutamine (E), serine (S) and threonine (T)-rich domain.
